USP7: innate immunity interactions
Curated in InnateDB. Organism: Homo sapiens.

IKBKG interacts with USP7 (physical association). tandem affinity purification, epithelial cell, kidney cell line, PMID 18952891; coimmunoprecipitation, monocyte, peripheral blood, PMID 18952891
MAL interacts with USP7 (physical association). coimmunoprecipitation, epithelial cell, embryonic kidney cell line, PMID 21988832
MYD88 interacts with USP7 (physical association). coimmunoprecipitation, epithelial cell, embryonic kidney cell line, PMID 21988832; affinity chromatography technology, PMID 21988832
TRAF6 physically interacts with USP7 (physical interaction). gst pull down, PMID 11279055; pull down, PMID 11279055; enzymatic study, PMID 20622874
USP7 interacts with RNF2 (physical association). affinity chromatography technology, PMID 20800574; affinity chromatography technology, PMID 20601937; affinity chromatography technology, PMID 22325352; anti bait coimmunoprecipitation, epithelial cell, prostate gland, PMID 24457600; anti tag coimmunoprecipitation, PMID 20601937; affinity chromatography technology, PMID 24457600
USP7 interacts with SMAD3 (physical association). tandem affinity purification, keratinocyte, keratinocyte cell line, PMID 18729074; affinity chromatography technology, PMID 18729074
USP7 interacts with TRAF6 (physical association). tandem affinity purification, epithelial cell, kidney cell line, PMID 18952891; coimmunoprecipitation, monocyte, peripheral blood, PMID 18952891; affinity chromatography technology, PMID 18952891
USP7 interacts with USP11 (physical association). anti tag coimmunoprecipitation, epithelial cell, embryonic kidney cell line, PMID 19615732; anti bait coimmunoprecipitation, epithelial cell, embryonic kidney cell line, PMID 19615732; affinity chromatography technology, PMID 19615732; affinity chromatography technology, PMID 20601937; affinity chromatography technology, PMID 22411829